Thrombin-like enzyme elegaxobin-1 (UniProt P84788, HMDBP12151); also called SVTLE, Elegaxobin I, Fibrinogen-clotting enzyme, Snake venom serine protease, SVSP

Organism: Protobothrops elegans
EC: 3.4.21.-
Specific function: Thrombin-like snake venom serine protease that clots rabbit fibrinogen. Only the beta chain of fibrinogen (FGB) is cleaved, releasing fibrinopeptide B. Incubation with human fibrinogen alpha and beta resulted in cleavage of both fibrinogen chains but generated neither fibrinopeptide A nor fibrinopeptide B. Promotes clotting of rabbit fibrinogen, but not bovine or human fibrinogen.
Domains: Trypsin (PF00089)

Associated metabolites
Fibrinopeptide B

Gene Ontology
Biological process: envenomation resulting in fibrinogenolysis in other organism; envenomation resulting in negative regulation of blood coagulation in other organism
Cellular component: extracellular region
Molecular function: toxin activity; serine-type endopeptidase activity

References
PMID 12076650, PMID 10708800